mnx2a (ZFIN:ZDB-GENE-040415-1)
GO-CAM causal activity model. Organism: Danio rerio.

Annotated activities:
- mnx2a has DNA-binding transcription factor activity [sequence similarity: PMID 15063174]
- mnx2a acts causally upstream of or within spinal cord motor neuron cell fate specification [genetic interaction: PMID 23122226]